HNRNPM (Homo sapiens): relations recorded in Comparative Toxicogenomics Database
This database curates links between chemicals and genes. Its gene-to-gene pairs are inferred by rule, often only because both genes are linked to the same chemical, so the cited papers may not show a direct effect.

HNRNPM has its state changed by ABCB1 [PMID 25728017, 28903495]; ALAD [PMID 16341691, 19515364, 20510440, 28903495, 30025905, 30081045]; ALDH2 [PMID 28212632, 28903495]; BACH1 [PMID 28903495, 36096218]; GCLM [PMID 25728017, 28903495]; GSTT1 [PMID 25728017, 28903495]; HECTD4 [PMID 28212632, 28903495]; MT2A [PMID 22005883, 28903495]; MYL2 [PMID 28212632, 28903495]; OGA; SLC11A2 [PMID 25483413, 28903495]; SLC4A7 [PMID 17687451, 28903495]; STIM1 [PMID 24953315, 28903495]; TRPC1 [PMID 24953315, 28903495]; VDR [PMID 19515364, 20692022, 23433214, 28903495].
HNRNPM is affected by 2,2',4,4'-Tetrabromodiphenyl ether [PMID 19095052]; 3',5'-cyclic UMP; 4,4'-sulfonyldiphenol [PMID 34186270]; Arsenic [PMID 25304211]; Bisphenol B [PMID 34186270]; Copper [PMID 20971185]; FR900359 [PMID 37730182]; N-methyl-4-phenylpyridinium [PMID 24810058]; Resveratrol [PMID 23557933]; Selenium [PMID 19244175]; Vitamin E [PMID 19244175]; atrazine [PMID 22378314]; azoxystrobin [PMID 33512557]; beauvericin [PMID 32407736]; benzo[a]pyrene [PMID 20504355, 32234424]; benzo[e]pyrene [PMID 30157460]; bisphenol A [PMID 21786754, 25181051, 29275510, 30903817, 31601247, 33221593 and 3 more]; bisphenol F [PMID 34186270]; cadmium atom [PMID 35301059]; caffeine [PMID 35688186]; chloropicrin [PMID 26352163]; coumarin [PMID 35688186]; coumestrol [PMID 19167446]; cyclosporin A [PMID 25562108]; deguelin [PMID 33512557].
HNRNPM is affected by diuron [PMID 35967413]; enniatin [PMID 32407736]; enzyme inhibitor [PMID 23301498]; fenpyroximate [PMID 33512557]; hydrogen peroxide [PMID 20044591]; ivermectin [PMID 32959892]; lead(0) [PMID 28903495]; methapyrilene [PMID 30157460]; paracetamol [PMID 17585979, 21420995]; picoxystrobin [PMID 33512557]; pterostilbene [PMID 22450950]; pyrimidifen [PMID 33512557]; retinoid [PMID 28886987]; ribonucleotide; rotenone [PMID 24810058, 28374803, 29955902, 33512557]; sodium arsenite [PMID 34032870]; sunitinib [PMID 31533062]; thifluzamide [PMID 33512557]; tunicamycin [PMID 22378314]; valproic acid [PMID 23179753, 25979313].